MNXR205902: reaction in the MetaNetX namespace

Reaction: cholesteryl (5Z,8Z,11Z,14Z)-eicosatetraenoate (MNXM1104132) + lysophosphatidylcholine (MNXM1564021) = Phosphatidylcholine (MNXM1564056) + cholesterol (MNXM726122)
Not balanced or not checked.
Compounds:
- cholesteryl (5Z,8Z,11Z,14Z)-eicosatetraenoate (MNXM1104132; chebi:82751), C47H76O2, charge 0, SMILES CCCCC/C=C\C/C=C\C/C=C\C/C=C\CCCC(=O)O[C@H]1CC[C@@]2(C)C(=CC[C@H]3[C@@H]4CC[C@H]([C@H](C)CCCC(C)C)[C@@]4(C)CC[C@@H]32)C1
- lysophosphatidylcholine (MNXM1564021; vmhM:lpchol_hs), C9H20NO7P*, charge 1, SMILES [*]C(=O)OC[C@@H](O)COP(=O)(O)OCC[N+](C)(C)C
- Phosphatidylcholine (MNXM1564056; vmhM:pchol_hs), C10H18NO8P*2, charge 0, SMILES [*]C(=O)OCC(COP(=O)([O-])OCC[N+](C)(C)C)OC([*])=O
- cholesterol (MNXM726122; chebi:16113), C27H46O, charge 0, SMILES CC(C)CCC[C@@H](C)[C@H]1CC[C@H]2[C@@H]3CC=C4C[C@@H](O)CC[C@]4(C)[C@H]3CC[C@]12C

The same reaction in each source database:
- VMH LCAT27e: cholesterol + Phosphatidylcholine => lysophosphatidylcholine + Cholesteryl Arachidonate, Cholesterol-Ester (20:4, Delta 5,8,11,14)
